A lipid-related gene of Mus musculus (LIPID MAPS Proteome Database).

Function: Plays a role of stimulator of transcription factors and nuclear receptors activities. Activates transcritional activity of estrogen receptor alpha, nuclear respiratory factor 1 (NRF1) and glucocorticoid receptor in the presence of glucocorticoids. May play a role in constitutive non-adrenergic-mediated mitochondrial biogenesis as suggested by increased basal oxygen consumption and mitochondrial number when overexpressed. May be part of the pathways regulating the elevation of gluconeogenesis, beta- oxidation of fatty acids and ketogenesis during fasting. Stimulates SREBP-mediated lipogenic gene expression in the liver. Induces energy expenditure and antagonizes obesity when overexpressed. Induces also the expression of mitochondrial genes involved in oxidative metabolism. Induces the expression of PERM1 in the skeletal muscle in an ESRRA-dependent manner. {ECO:0000269 PubMed:11733490, ECO:0000269 PubMed:12678921, ECO:0000269 PubMed:14530391, ECO:0000269 PubMed:15680331}.
Induction: Induced by fasting in the liver, but not by cold exposure in brown adipose tissue. Induced also by saturated fatty acids in primary hepatocytes. {ECO:0000269 PubMed:11733490, ECO:0000269 PubMed:15680331}.
Similarity: Contains 1 RRM (RNA recognition motif) domain. {ECO:0000255 PROSITE-ProRule:PRU00176}.
Subcellular Location: Nucleus {ECO:0000250}.
Subunit: Interacts with estrogen receptor alpha/ESR1 (By similarity). Interacts with hepatocyte nuclear factor 4- alpha/HNF4A, Sterol regulatory binding transcription factor 1/SREBF1, PPAR-alpha/PPARA, thyroid hormone receptor beta/THRB and host cell factor/HCFC1. Interacts with estrogen-related receptor gamma/ESRRG and alpha/ESRRA. Interacts with PRDM16. {ECO:0000250, ECO:0000269 PubMed:11733490, ECO:0000269 PubMed:12470660, ECO:0000269 PubMed:14530391, ECO:0000269 PubMed:15680331, ECO:0000269 PubMed:17618855, ECO:0000269 PubMed:18483224}.
Tissue Specificity: Ubiquitous with higher expression in heart, brown adipose tissue, brain and skeletal muscle. {ECO:0000269 PubMed:11733490, ECO:0000269 PubMed:12678921}.
Reactome pathways: PPARA activates gene expression
GO function: AF-2 domain binding (ISS); ligand-dependent nuclear receptor transcription coactivator activity (ISS); nucleotide binding (IEA); receptor activator activity (IEA); RNA binding (IEA); RNA polymerase II transcription cofactor activity (IEA)
GO process: actin filament organization (IMP); bone trabecula formation (IMP); cellular response to reactive oxygen species (IDA); intracellular estrogen receptor signaling pathway (ISS); negative regulation of transcription, DNA-templated (IMP); ossification (IMP); positive regulation of alkaline phosphatase activity (IMP); positive regulation of bone resorption (IMP); positive regulation of osteoclast differentiation (IMP); positive regulation of phosphorylation (IMP); positive regulation of transcription, DNA-templated (IMP); positive regulation of transcription from RNA polymerase II promoter (ISS); regulation of transcription, DNA-templated (ISS); response to cAMP (IEA); response to glucocorticoid (IEA); transcription from mitochondrial promoter (IMP)
GO component: mediator complex (IEA); mitochondrion (IMP); nucleus (ISS)
Domains: Nucleotide-binding alpha-beta plait domain; RNA recognition motif domain

Name of this entry: Ppargc1b, peroxisome proliferative activated receptor, gamma, coactivator 1 beta (Mus musculus).